Reaction: L-histidine + L-glutamate = Histidyl-Glutamate + H2O
Mass and charge balanced.
Compounds:
- L-histidine (MNXM1107769; chebi:57595), C6H9N3O2, charge 0, SMILES [NH3+][C@@H](CC1=CNC=N1)C(=O)[O-]
- L-glutamate (MNXM741173; chebi:29985), C5H8NO4, charge -1, SMILES [NH3+][C@@H](CCC(=O)[O-])C(=O)[O-]
- Histidyl-Glutamate (MNXM744739; biggM:hisglu), C11H15N4O5, charge -1, SMILES N[C@H](CC1=CNC=N1)C(=O)N[C@@H](CCC(=O)[O-])C(=O)O
- H2O (WATER; mnx:WATER), H2O, charge 0, SMILES [H]O[H]

The same reaction in each source database:
- BiGG: L-Glutamate + L-Histidine = H2O H2O + Histidyl-Glutamate
- VMH: Water + Histidyl-Glutamate => L-glutamate + L-histidine

Names: Metabolism (Formation/Degradation) of HisGlu

Source identifiers: BiGG HISGLUr, VMH HISGLUr
MetaNetX MNXR158197
